Ligand: Lipc
Organism: Mus musculus
Protein name: Hepatic triacylglycerol lipase

Receptors in cell-cell communication lists:
- Lrp1 (Prolow-density lipoprotein receptor-related protein 1): listed by Baccin 2020, Cain 2020, CellTalkDB, ConnectomeDB2025, LIANA mouse consensus, Skelly 2018; inferred from the human pair; ecm ligand; curators' verdict: correct; PMID 9716487, 8725146, 7721852
- A0A0R4J0I9: listed by OmniPath ligrecextra; PMID 7721852, 9716487
- Ldlr (Low-density lipoprotein receptor): listed by CellTalkDB; PMID 16384559
- Scarb1 (Scavenger receptor class B member 1): listed by CellTalkDB; PMID 10393214, 9831632